Metformin
Gallus gallus, Comparative Toxicogenomics Database, MeSH D008687

Interactions in context:
- Metformin binds to and results in decreased activity of ESR1 protein (PMID 33049310)
